Golt1b: innate immunity interactions
Curated in InnateDB. Organism: Mus musculus.

- Irf8 interacts with Golt1b (physical association; Golt1b dna). chromatin immunoprecipitation array, macrophage, ascites, PMID 21731497